zidovudine triphosphate
Homo sapiens, Comparative Toxicogenomics Database, MeSH C052873

Interactions in context:
- DTYMK protein affects the chemical synthesis of zidovudine triphosphate (PMID 28683400)
